Glyceraldehyde-3-phosphate dehydrogenase (UniProt Q2TSD0, HMDBP10656)

Organism: Homo sapiens
Type: enzyme
Location: Cytoplasm
General function: Involved in glyceraldehyde-3-phosphate dehydrogenase activity
Specific function: D-glyceraldehyde 3-phosphate + phosphate + NAD(+) = 3-phospho-D-glyceroyl phosphate + NADH
Domains: Gp_dh_C (PF02800), Gp_dh_N (PF00044)

Reactions:
reaction R01061 (experimental data)

Associated metabolites:
Glyceraldehyde 3-phosphate

Gene Ontology:
Function: nad or nadh binding; oxidoreductase activity, acting on the aldehyde or oxo group of donors, nad or nadp as acceptor; oxidoreductase activity, acting on the aldehyde or oxo group of donors; oxidoreductase activity; glyceraldehyde-3-phosphate dehydrogenase activity; binding; nucleotide binding; catalytic activity
Process: oxidation reduction; glucose metabolic process; hexose metabolic process; monosaccharide metabolic process; alcohol metabolic process; small molecule metabolic process; metabolic process